Pathway figure: Type I interferon induction is inhibited by paramyxovirus interferon-antagonist proteins at multiple stages
Paper: Paramyxovirus evasion of innate immunity: Diverse strategies for common targets. Michelle D Audsley, et al. World J Virol. 2013 May 12;2(2):57-70. PMC3785049, Figure 3
Possible Homo sapiens genes, matched automatically to the figure's text: TLR3, TRAF6, TRAF3, TRAF2, TBK1, IRF3

Caption: Type I interferon induction is inhibited by paramyxovirus interferon-antagonist proteins at multiple stages. Pathogen-associated molecular patterns (PAMPs) generated during virus infection, such as dsRNA, are recognised by PRRs including endosomal/surface expressed Toll-like receptor 3 (TLR3) and cytoplasmic retinoic acid-inducible gene-I (RIG-I)/melanoma differentiation associated protein 5 (MDA5). TLR3 signals through the adaptor molecule Toll/interleukin-1 receptor domain-containing adaptor inducing interferon (IFN)β (TRIF), which recruits tumor necrosis factor receptor-associated factor (TRAF)2 to activate the inhibitor of nuclear factor κB (NF-κB) kinase (IKK)α/β kinases to phosphorylate inhibitory inhibitor of NF-κB (IκB), triggering its degradation and activation/nuclear translocation of NF-κB. TLR3 signalling via TRAF3 results in phosphorylation/activation of IFN regulatory factor (IRF)-3, causing its homodimerisation, or heterodimerisation with IRF-7 in professional IFN producing/IFN-primed cells, and translocation into the nucleus where, with NF-κB and activating transcription factor 2 (ATF2)/c-jun (not shown), it activates early type I IFN transcription. RIG-I and MDA5 also induce phosphorylation of IRF-3 following recognition of cytoplasmic PAMPs in infected cells via interaction with the mitochondrial membrane protein IFNβ promoter stimulator 1 (IPS-1), which recruits and activates TANK and the TANK-binding kinases (TBKs). TBK-1 and IKKε via the E3 ubiquitin ligase TRAF3. Many paramyxoviruses target this pathway; steps commonly targeted are indicated (black bars) with specific examples of the paramyxovirus proteins responsible (see text for details). DC: Dendritic cell; PIV5: Parainfluenza virus 5; MeV: Measles virus; MuV: Mumps virus; SeV: Sendai virus; hPIV: Human PIV; HeV: Hendra virus; NiV: Nipah virus; SalV: Salem virus; TioV: Tioman virus; NDV: Newcastle disease virus; MPRV: Mapuera virus; MenV: Menangle virus; PoRV: Porcine rubulavirus; LGP2: Laboratory of genetics and physiology 2.
